Reaction: Succinyl-CoA + D-Threonine <-> Coenzyme A + N-Succinyl-D-threonine (SABIO-RK)

Geobacillus kaustophilus: Acyltransferases (EC 2.3.1), GK0925 (Q5L1H0). Source: Evolution of enzymatic activities in the enolase superfamily: N-succinylamino acid racemase and a new pathway for the irreversible conversion of D- to L-amino acids (PMID 16584181).
  - D-Threonine + Succinyl-CoA => N-Succinyl-D-threonine + Coenzyme A; recombinant; pH 7.9, 25 °C; kcat 2.6 ± 0.2 s^-1, kcat/Km(D-Threonine) 130 ± 1 M^-1 s^-1, concentration(Succinyl-CoA) 0.005 M, Km(D-Threonine) 0.021 ± 0.004 M